Regulated entity: FEN1
Type: protein
Organism: Homo sapiens
Identifier: P39748
Protein name: Flap endonuclease 1

Curated causal relations that act on it:
1. CDK1 (Cyclin-dependent kinase 1) down-regulates the activity of FEN1 by phosphorylation at Ser187 (MDCLTFGsPVLMRHL).
  Evidence (PMID 12853968; Homo sapiens, HEK-293 cell): Phosphorylation of human fen1 by cyclin-dependent kinase modulates its role in replication fork regulation.As a functional consequence of phosphorylation by cdk1-cyclin a in vitro, endo- and exonuclease activities of fen1 are reduced whereas its dna binding is not affected.